MNXR156375: Transport of 3-Hydroxy-Sebacic Acid, Extracellular

Reaction: 3-hydroxysebacic acid (MNXM1369246) [side 1] = 3-hydroxysebacic acid (MNXM1369246) [side 2]
Mass and charge balanced. Transport between compartments.
Compounds:
- 3-hydroxysebacic acid (MNXM1369246; chebi:89182), C10H18O5, charge 0, SMILES O=C(O)CCCCCCC(O)CC(=O)O

The same reaction in each source database:
- BiGG 3OHSEBACte (Transport of 3-Hydroxy-Sebacic Acid, Extracellular): 3-Hydroxy-Sebacic Acid [extracellular] = 3-Hydroxy-Sebacic Acid [cytosol]
- BiGG 3OHSEBACtxc (Transportof 3-Hydroxy-Sebacic Acid, Peroxisomal): 3-Hydroxy-Sebacic Acid [cytosol] = 3-Hydroxy-Sebacic Acid [peroxisome]
- BiGG EX_3ohsebac_e (Exchange of 3-Hydroxy-Sebacic Acid): 3-Hydroxy-Sebacic Acid [model boundary] = 3-Hydroxy-Sebacic Acid [extracellular]
- VMH 3OHSEBACte: 3-Hydroxy-Sebacic Acid [cytosol] => 3-Hydroxy-Sebacic Acid [extracellular]
- VMH 3OHSEBACtxc: 3-Hydroxy-Sebacic Acid [peroxisome] => 3-Hydroxy-Sebacic Acid [cytosol]
